SynGO synapse annotation of Rplp2
GO-CAM causal activity model. Organism: Mus musculus.
Rationale: 18/5/2018 Pim rule: NAS_CPLX_1 rationale: Ribosomes are present in the axonal compartment (Fig.1, RL22 used as marker protein using the RiboTag mouse line; electron and fluorescence microscopy) and protein translation is shown to occur in this compartment (PMID:27321671). RLA2 is a generally accepted constituent of the ribosome. No functions of RLA2 are known independent from the ribosomal complex. Inference to term "translation (GO:0006412)" occurs_in "presynapse (GO:0098793)" is trivial. C_ref CC: SynGO ID #1681 ("presynaptic ribosome") P_inf CC: SynGO ID #601 P_inf CC additional: - Distler et al.(2014), PMID:25211037, Table S1, prep:synapse Complex membership: RLA2 protein is a fixed member of the 60S ribosomal subunit complex. - Shown in crystal structure (PMID:28138070, see Fig.1, name: P2) - GO annotations to "structural constituent of ribosome (GO:0003735)" (ISO and IEA). Experimental description: Briefly adult mouse brains (2-16 months, 20 animals, 10 g wet weight) were homogenized ... p. 915

Annotated activities:
1. activity of Rplp2 [author statement without traceable support: PMID 16452087]
   part of: translation at presynapse [PMID 16452087]

Gene products: Rplp2